Dopamine receptor D4 (gene DRD4, UniProt Q8WNT0, BMDBP02694)

Organism: Bos taurus
Type: enzyme
General function: Involved in dopamine receptor activity

Associated metabolites:
Dopamine